Curated chemical-gene interactions, Comparative Toxicogenomics Database
Organism: Rattus norvegicus

Effects on cell and tissue processes:
- the compound affects xenobiotic metabolic process, in Microsomes, Liver (PMID 31145889)
- [the compound affects xenobiotic metabolic process] which results in decreased metabolism of Chlorzoxazone, in Microsomes, Liver (PMID 31145889)
- [[the compound affects xenobiotic metabolic process] which results in decreased metabolism of Chlorzoxazone] which results in decreased abundance of 6-hydroxychlorzoxazone, in Microsomes, Liver (PMID 31145889)
- [the compound affects xenobiotic metabolic process] which results in decreased metabolism of Dextromethorphan, in Microsomes, Liver (PMID 31145889)
- [[the compound affects xenobiotic metabolic process] which results in decreased metabolism of Dextromethorphan] which results in decreased abundance of Dextrorphan, in Microsomes, Liver (PMID 31145889)
- [the compound affects xenobiotic metabolic process] which results in decreased metabolism of Diclofenac, in Microsomes, Liver (PMID 31145889)
- [[the compound affects xenobiotic metabolic process] which results in decreased metabolism of Diclofenac] which results in decreased abundance of 4'-hydroxydiclofenac, in Microsomes, Liver (PMID 31145889)
- [the compound affects xenobiotic metabolic process] which results in decreased metabolism of Mephenytoin, in Microsomes, Liver (PMID 31145889)
- [[the compound affects xenobiotic metabolic process] which results in decreased metabolism of Mephenytoin] which results in decreased abundance of 4-hydroxymephenytoin, in Microsomes, Liver (PMID 31145889)
- [the compound affects xenobiotic metabolic process] which results in decreased metabolism of Midazolam, in Microsomes, Liver (PMID 31145889)
- [[the compound affects xenobiotic metabolic process] which results in decreased metabolism of Midazolam] which results in decreased abundance of 1-hydroxymethylmidazolam, in Microsomes, Liver (PMID 31145889)
- [the compound affects xenobiotic metabolic process] which results in decreased metabolism of Phenacetin, in Microsomes, Liver (PMID 31145889)
- [[the compound affects xenobiotic metabolic process] which results in decreased metabolism of Phenacetin] which results in decreased abundance of Acetaminophen, in Microsomes, Liver (PMID 31145889)

Compound: mHA11 (MeSH C000632506)
